Ortholog: dimethylallyldiphosphate transferase
KEGG ortholog K18390
Symbol: PAXD

Reactions catalysed
* Paxilline + 2 Dimethylallyl diphosphate <=> 21,22-Diprenylpaxilline + 2 Diphosphate (R10360)

Pathways
* Indole diterpene alkaloid biosynthesis (map00403)
* Biosynthesis of secondary metabolites (map01110)
